OSTC (Homo sapiens): relations recorded in Comparative Toxicogenomics Database
Gene-to-gene relations here were derived automatically, often by joining two papers through a shared chemical. They need not mean that one gene acts on the other.

OSTC is affected by Arsenic Trioxide [PMID 20458559]; CGP 52608 [PMID 28238834]; N(alpha)-methyl-L-tryptophan [PMID 31054353]; aflatoxin B1 [PMID 27153756]; all-trans-retinoic acid [PMID 33167477]; aristolochic acid A [PMID 33212167]; beauvericin [PMID 32407736]; chloropicrin [PMID 26352163]; copper(II) sulfate [PMID 19549813]; cyclosporin A [PMID 20106945, 27989131]; dicrotophos [PMID 28302478]; diuron [PMID 35967413]; enniatin [PMID 32407736]; fenpyroximate [PMID 33512557]; hydrogen peroxide [PMID 21179406]; ivermectin [PMID 32959892]; nickel atom [PMID 25583101]; paracetamol [PMID 22230336]; pyrimidifen [PMID 33512557]; rotenone [PMID 33512557]; sodium arsenite [PMID 34032870]; testosterone [PMID 33359661]; thapsigargin [PMID 22378314]; tunicamycin [PMID 22378314, 29453283]; valproic acid [PMID 29154799].
OSTC is in a complex with RORA.